Regulon: ArgR regulon
Organism: Moritella sp. PE36
Source: RegPrecise 3
Regulator type: Transcription factor
Regulation mode: repressor (activator)
Size: 12 genes in 5 operons
Method: comparative genomics reconstruction; positions are relative to the first gene's start codon
Biological process: Arginine degradation; Arginine biosynthesis
Effector: Arginine
Regulator family: ArgR
Regulator locus tag: PE36_07657
Regulog: ArgR - Psychromonadaceae/Aeromonadales

Regulated operons:
- argA. Site: ATCACATAAAAATTCAGT at -410 (score 4). Genes: argA (PE36_01437): N-acetylglutamate synthase (EC 2.3.1.1).
- argE. Sites: ATTACATTTTTATGCAAC at -60 (score 4.2); TATGCATAAAAAAACAAT at -39 (score 4.2). Genes: argE (PE36_14826): Acetylornithine deacetylase (EC 3.5.1.16).
- artP-artI-artQ-artM. Sites: ACTGAATAATTATGCATA at -167 (score 4.8); AGTGAATATTTATGTTGA at -77 (score 4.2); AGTGCAATTATATTCAGT at -25 (score 4.2). Genes: artP (PE36_07652): Arginine ABC transporter, ATP-binding protein; artI (PE36_07647): Arginine ABC transporter, substrate-binding protein; artQ (PE36_07642): Arginine ABC transporter, permease protein 1; artM (PE36_07637): Arginine ABC transporter, permease protein 2.
- argR. Sites: ACTGAATATAATTGCACT at -305 (score 4.4); TCAACATAAATATTCACT at -253 (score 4.3); TATGCATAATTATTCAGT at -163 (score 4.8). Genes: argR (PE36_07657): Arginine metabolism transcriptional regulator ArgR.
- argC-argB-argF-argG-argH. Sites: ATTGTTTTTTTATGCATA at -221 (score 4.2); GTTGCATAAAAATGTAAT at -200 (score 4.5). Genes: argC (PE36_14821): N-acetyl-gamma-glutamyl-phosphate reductase (EC 1.2.1.38); argB (PE36_14816): Acetylglutamate kinase (EC 2.7.2.8); argF (PE36_14811): Ornithine carbamoyltransferase (EC 2.1.3.3); argG (PE36_14806): Argininosuccinate synthase (EC 6.3.4.5); argH (PE36_14801): Argininosuccinate lyase (EC 4.3.2.1) / N-acetylglutamate synthase (EC 2.3.1.1).
